MNXR164572: reaction in the MetaNetX namespace

Reaction: urea-1-carboxylate (MNXM1122) + H2O (WATER) = H(+) (MNXM1) + 2 carbamate (MNXM742)
Mass and charge balanced.

The same reaction in each source database:
- MetaCyc RXN-20065: urea-1-carboxylate + H2O => 2 carbamate + H+
